Regulon: FabT regulon
Organism: Streptococcus uberis 0140J
Source: RegPrecise 3
Regulator type: Transcription factor
Regulation mode: repressor
Size: 13 genes in 3 operons
Method: comparative genomics reconstruction; positions are relative to the first gene's start codon
Biological process: Fatty acid biosynthesis
Effector: Long-chain acyl-ACP
Regulator family: MarR
Regulator locus tag: SUB1501
Regulog: FabT - Streptococcaceae

Regulated operons:
- fabK-fabD-fabG-fabF-accB-fabZ-accC-accD-accA. Site: AGTTTGATTATCAAATT at -44 (score 6.2). Genes: fabK (SUB1498): Enoyl-[acyl-carrier-protein] reductase [FMN] (EC 1.3.1.9); fabD (SUB1497): Malonyl CoA-acyl carrier protein transacylase (EC 2.3.1.39); fabG (SUB1496): 3-oxoacyl-[acyl-carrier protein] reductase (EC 1.1.1.100); fabF (SUB1495): 3-oxoacyl-[acyl-carrier-protein] synthase, KASII (EC 2.3.1.41); accB (SUB1494): Biotin carboxyl carrier protein of acetyl-CoA carboxylase (EC 6.4.1.2); fabZ (SUB1493): (3R)-hydroxymyristoyl-[acyl carrier protein] dehydratase (EC 4.2.1.-); accC (SUB1492): Biotin carboxylase of acetyl-CoA carboxylase (EC 6.3.4.14); accD (SUB1491): Acetyl-coenzyme A carboxyl transferase beta chain (EC 6.4.1.2); accA (SUB1490): Acetyl-coenzyme A carboxyl transferase alpha chain (EC 6.4.1.2).
- fabM. Site: AATTTGATAATCAAACC at -70 (score 5.5). Genes: fabM (SUB1502): enoyl-CoA hydratase.
- fabT-fabH-acpP. Site: AATTTGACAGTCAAAGT at -38 (score 6). Genes: fabT (SUB1501): Fatty acid biosynthesis transcriptional regulator FabT, MarR family; fabH (SUB1500): 3-oxoacyl-[acyl-carrier-protein] synthase, KASIII (EC 2.3.1.41); acpP (SUB1499): Acyl carrier protein.
